GORAB: innate immunity interactions
Curated in InnateDB. Organism: Homo sapiens.

- APP physically associates with GORAB (SCYL1BP1) (physical association). protein array, PMID 21832049